Pathway: glycolysis
Organism: Fusobacterium nucleatum subsp. nucleatum (strain ATCC 25586 / DSM 15643 / BCRC 10681 / CIP 101130 / JCM 8532 / KCTC 2640 / LMG 13131 / VPI 4355)

Class: Carbohydrate degradation

Sub-pathway: D-glyceraldehyde 3-phosphate and glycerone phosphate from D-glucose
Step 2 of 4: Glucose-6-phosphate isomerase, gene pgi (FN2054), UniProt Q8RHH5, EC 5.3.1.9
  alpha-D-glucose 6-phosphate = beta-D-fructose 6-phosphate [RHEA:11816]
  Location: Cytoplasm
  Evidence for the pathway: by sequence model
Step 3 of 4: ATP-dependent 6-phosphofructokinase, gene pfkA (FN0410), UniProt Q8RG98, EC 2.7.1.11
  beta-D-fructose 6-phosphate + ATP = beta-D-fructose 1,6-bisphosphate + ADP + H(+) [RHEA:16109]
  Cofactors: Mg(2+)
  Regulation: Allosterically activated by ADP and other diphosphonucleosides, and allosterically inhibited by phosphoenolpyruvate.
  Location: Cytoplasm
  Evidence for the pathway: by sequence model
Step 4 of 4: Fructose-bisphosphate aldolase class 1, gene fda (FN0322), UniProt Q8RGH3, EC 4.1.2.13
  beta-D-fructose 1,6-bisphosphate = D-glyceraldehyde 3-phosphate + dihydroxyacetone phosphate [RHEA:14729]
  Evidence for the pathway: by sequence model

Sub-pathway: D-glyceraldehyde 3-phosphate from glycerone phosphate
Step 1 of 1: Triosephosphate isomerase, gene tpiA (FN1366), UniProt Q8RDX7, EC 5.3.1.1
  D-glyceraldehyde 3-phosphate = dihydroxyacetone phosphate [RHEA:18585]
  Location: Cytoplasm
  Function: Involved in the gluconeogenesis. Catalyzes stereospecifically the conversion of dihydroxyacetone phosphate (DHAP) to D-glyceraldehyde-3-phosphate (G3P).
  Evidence for the pathway: by sequence model

Sub-pathway: pyruvate from D-glyceraldehyde 3-phosphate
Step 2 of 5: Phosphoglycerate kinase, gene pgk (FN0654), UniProt Q8RFN7, EC 2.7.2.3
  (2R)-3-phosphoglycerate + ATP = (2R)-3-phospho-glyceroyl phosphate + ADP [RHEA:14801]
  Location: Cytoplasm
  Evidence for the pathway: by sequence model
Step 3 of 5: 2,3-bisphosphoglycerate-dependent phosphoglycerate mutase, gene gpmA (FN0729), UniProt Q8RFG9, EC 5.4.2.11
  (2R)-2-phosphoglycerate = (2R)-3-phosphoglycerate [RHEA:15901]
  Function: Catalyzes the interconversion of 2-phosphoglycerate and 3-phosphoglycerate.
  Evidence for the pathway: by sequence model
Step 4 of 5: Enolase, gene eno (FN1764), UniProt Q8RI55, EC 4.2.1.11
  (2R)-2-phosphoglycerate = phosphoenolpyruvate + H2O [RHEA:10164]
  Cofactors: Mg(2+)
  Location: Cytoplasm. Secreted. Cell surface
  Function: Catalyzes the reversible conversion of 2-phosphoglycerate (2-PG) into phosphoenolpyruvate (PEP). It is essential for the degradation of carbohydrates via glycolysis.
  Evidence for the pathway: by sequence model
